Curated chemical-gene interactions, Comparative Toxicogenomics Database
Organism: organism not stated

The compound results in decreased activity of protein:
- ADORA2A (PMID 15345477)

Interactions in context:
- the compound binds to and results in decreased activity of ADORA2A protein (PMID 10199625, 15187444, 19393228)
- [the compound binds to and results in decreased activity of ADORA2A protein] inhibits the reaction [Plant Preparations results in decreased susceptibility to Methamphetamine] (PMID 15187444)

Compound: 8-(3-chlorostyryl)caffeine (MeSH C081320)
